RHEA:46604: [HPr protein]-O-phospho-L-serine + phosphate + H(+) = [HPr protein]-L-serine + diphosphate

Left side:
- [HPr protein]-O-phospho-L-serine: GENERIC:11603; reactive part O-phospho-L-serine residue (CHEBI:83421)
- phosphate [hydrogenphosphate]: CHEBI:43474; formula HO4P, charge -2; SMILES O=P([O-])([O-])O
- H(+) [hydron]: CHEBI:15378; formula H, charge 1; SMILES [H+]
Right side:
- [HPr protein]-L-serine: GENERIC:11602; reactive part L-serine residue (CHEBI:29999)
- diphosphate [diphosphate(3−)]: CHEBI:33019; formula HO7P2, charge -3; SMILES O=P([O-])([O-])OP(=O)([O-])O
Reaction SMILES (left to right): *N[C@@H](COP(=O)([O-])[O-])C(*)=O.O=P([O-])([O-])O.[H+]>>*N[C@@H](CO)C(*)=O.O=P([O-])([O-])OP(=O)([O-])O
Status: approved, chemically balanced.

Enzymes curated in Swiss-Prot (214 proteins, 213 organisms):
- Acidovorax ebreus (strain TPSY) (Diaphorobacter sp. (strain TPSY)): hprK, HPr kinase/phosphorylase (B9MHJ3; by sequence model)
- Acidovorax sp. (strain JS42): hprK, HPr kinase/phosphorylase (A1WCQ6; by sequence model)
- Alkaliphilus metalliredigens (strain QYMF): hprK, HPr kinase/phosphorylase (A6TVI5; by sequence model)
- Aromatoleum aromaticum (strain DSM 19018 / LMG 30748 / EbN1) (Azoarcus sp. (strain EbN1)): hprK, HPr kinase/phosphorylase (Q5P3S4; by sequence model)
- Azoarcus olearius: hprK, HPr kinase/phosphorylase (A1K2R3; by sequence model)
- Bacillus anthracis: hprK, HPr kinase/phosphorylase (Q81X51; by sequence model)
- Bacillus anthracis (strain A0248): hprK, HPr kinase/phosphorylase (C3P0D0; by sequence model)
- Bacillus anthracis (strain CDC 684 / NRRL 3495): hprK, HPr kinase/phosphorylase (C3LED2; by sequence model)
- Bacillus cereus (strain 03BB102): hprK, HPr kinase/phosphorylase (C1EZE4; by sequence model)
- Bacillus cereus (strain AH187): hprK, HPr kinase/phosphorylase (B7HWY9; by sequence model)
- Bacillus cereus (strain AH820): hprK, HPr kinase/phosphorylase (B7JFJ0; by sequence model)
- Bacillus cereus (strain ATCC 14579 / DSM 31 / CCUG 7414 / JCM 2152 / NBRC 15305 / NCIMB 9373 / NCTC 2599 / NRRL B-3711): hprK, HPr kinase/phosphorylase (Q812J6; by sequence model)
- Bacillus cereus (strain B4264): hprK, HPr kinase/phosphorylase (B7HEG4; by sequence model)
- Bacillus cereus (strain G9842): hprK, HPr kinase/phosphorylase (B7IPS7; by sequence model)
- Bacillus cereus (strain Q1): hprK, HPr kinase/phosphorylase (B9J5G3; by sequence model)
- Bacillus cereus (strain ZK / E33L): hprK, HPr kinase/phosphorylase (Q631J0; by sequence model)
- Bacillus cytotoxicus (strain DSM 22905 / CIP 110041 / 391-98 / NVH 391-98): hprK, HPr kinase/phosphorylase (A7GUU5; by sequence model)
- Bacillus licheniformis (strain ATCC 14580 / DSM 13 / JCM 2505 / CCUG 7422 / NBRC 12200 / NCIMB 9375 / NCTC 10341 / NRRL NRS-1264 / Gibson 46): hprK, HPr kinase/phosphorylase (Q65EF0; by sequence model)
- Bacillus mycoides (strain KBAB4) (Bacillus weihenstephanensis): hprK, HPr kinase/phosphorylase (A9VQ77; by sequence model)
- Bacillus pumilus (strain SAFR-032): hprK, HPr kinase/phosphorylase (A8FHS4; by sequence model)
- Bacillus subtilis (strain 168): hprK, HPr kinase/phosphorylase (O34483)
- Bacillus thuringiensis subsp. konkukian (strain 97-27): hprK, HPr kinase/phosphorylase (Q6HBC6; by sequence model)
- Bacillus velezensis (strain DSM 23117 / BGSC 10A6 / LMG 26770 / FZB42) (Bacillus amyloliquefaciens subsp. plantarum): hprK, HPr kinase/phosphorylase (A7Z973; by sequence model)
- Bordetella avium (strain 197N): hprK, HPr kinase/phosphorylase (Q2KU93; by sequence model)
- Bordetella bronchiseptica (strain ATCC BAA-588 / NCTC 13252 / RB50) (Alcaligenes bronchisepticus): hprK, HPr kinase/phosphorylase (Q7U381; by sequence model)
- Bordetella parapertussis (strain 12822 / ATCC BAA-587 / NCTC 13253): hprK, HPr kinase/phosphorylase (Q7U370; by sequence model)
- Bordetella pertussis (strain Tohama I / ATCC BAA-589 / NCTC 13251): hprK, HPr kinase/phosphorylase (Q7U365; by sequence model)
- Bordetella petrii (strain ATCC BAA-461 / DSM 12804 / CCUG 43448 / CIP 107267 / Se-1111R): hprK, HPr kinase/phosphorylase (A9I0P4; by sequence model)
- Brevibacillus brevis (strain 47 / JCM 6285 / NBRC 100599): hprK, HPr kinase/phosphorylase (C0Z6Q2; by sequence model)
- Burkholderia ambifaria (strain ATCC BAA-244 / DSM 16087 / CCUG 44356 / LMG 19182 / AMMD) (Burkholderia cepacia (strain AMMD)): hprK, HPr kinase/phosphorylase (Q0BBR3; by sequence model)
- Burkholderia cenocepacia (strain ATCC BAA-245 / DSM 16553 / LMG 16656 / NCTC 13227 / J2315 / CF5610) (Burkholderia cepacia (strain J2315)): hprK, HPr kinase/phosphorylase (B4EAS1; by sequence model)
- Burkholderia cenocepacia (strain HI2424): hprK, HPr kinase/phosphorylase (A0KAL7; by sequence model)
- Burkholderia lata (strain ATCC 17760 / DSM 23089 / LMG 22485 / NCIMB 9086 / R18194 / 383): hprK, HPr kinase/phosphorylase (Q39CU8; by sequence model)
- Burkholderia mallei (strain ATCC 23344): hprK, HPr kinase/phosphorylase (Q62FD1; by sequence model)
- Burkholderia mallei (strain NCTC 10229): hprK, HPr kinase/phosphorylase (A2S6C4; by sequence model)
- Burkholderia mallei (strain NCTC 10247): hprK, HPr kinase/phosphorylase (A3MQC3; by sequence model)
- Burkholderia mallei (strain SAVP1): hprK, HPr kinase/phosphorylase (A1UZM8; by sequence model)
- Burkholderia multivorans (strain ATCC 17616 / 249): hprK, HPr kinase/phosphorylase (A9AEZ6; by sequence model)
- Burkholderia orbicola (strain AU 1054): hprK, HPr kinase/phosphorylase (Q1BTH4; by sequence model)
- Burkholderia pseudomallei (strain 1106a): hprK, HPr kinase/phosphorylase (A3NRA5; by sequence model)
- Burkholderia pseudomallei (strain 1710b): hprK, HPr kinase/phosphorylase (Q3JW78; by sequence model)
- Burkholderia pseudomallei (strain 668): hprK, HPr kinase/phosphorylase (A3N5K9; by sequence model)
- Burkholderia pseudomallei (strain K96243): hprK, HPr kinase/phosphorylase (Q63XL0; by sequence model)
- Burkholderia thailandensis (strain ATCC 700388 / DSM 13276 / CCUG 48851 / CIP 106301 / E264): hprK, HPr kinase/phosphorylase (Q2T1A9; by sequence model)
- Burkholderia vietnamiensis (strain G4 / LMG 22486) (Burkholderia cepacia (strain R1808)): hprK, HPr kinase/phosphorylase (A4JHY7; by sequence model)
- Caldanaerobacter subterraneus subsp. tengcongensis (strain DSM 15242 / JCM 11007 / NBRC 100824 / MB4) (Thermoanaerobacter tengcongensis): hprK, HPr kinase/phosphorylase (Q8R8N1; by sequence model)
- Caldicellulosiruptor bescii (strain ATCC BAA-1888 / DSM 6725 / KCTC 15123 / Z-1320) (Anaerocellum thermophilum): hprK, HPr kinase/phosphorylase (B9MN44; by sequence model)
- Caldicellulosiruptor saccharolyticus (strain ATCC 43494 / DSM 8903 / Tp8T 6331): hprK, HPr kinase/phosphorylase (A4XIQ4; by sequence model)
- Chlorobaculum tepidum (strain ATCC 49652 / DSM 12025 / NBRC 103806 / TLS) (Chlorobium tepidum): hprK, HPr kinase/phosphorylase (Q8KBZ7; by sequence model)
- Chlorobium chlorochromatii (strain CaD3): hprK, HPr kinase/phosphorylase (Q3APR0; by sequence model)
- Chlorobium limicola (strain DSM 245 / NBRC 103803 / 6330): hprK, HPr kinase/phosphorylase (B3EH20; by sequence model)
- Chlorobium luteolum (strain DSM 273 / BCRC 81028 / 2530) (Pelodictyon luteolum): hprK, HPr kinase/phosphorylase (Q3B2F5; by sequence model)
- Chlorobium phaeobacteroides (strain BS1): hprK, HPr kinase/phosphorylase (B3EMR5; by sequence model)
- Chlorobium phaeobacteroides (strain DSM 266 / SMG 266 / 2430): hprK, HPr kinase/phosphorylase (A1BDZ5; by sequence model)
- Chlorobium phaeovibrioides (strain DSM 265 / 1930) (Prosthecochloris vibrioformis (strain DSM 265)): hprK, HPr kinase/phosphorylase (A4SG14; by sequence model)
- Chloroherpeton thalassium (strain ATCC 35110 / GB-78): hprK, HPr kinase/phosphorylase (B3QY08; by sequence model)
- Chromobacterium violaceum (strain ATCC 12472 / DSM 30191 / JCM 1249 / CCUG 213 / NBRC 12614 / NCIMB 9131 / NCTC 9757 / MK): hprK, HPr kinase/phosphorylase (Q7NST5; by sequence model)
- Clostridium acetobutylicum (strain ATCC 824 / DSM 792 / JCM 1419 / IAM 19013 / LMG 5710 / NBRC 13948 / NRRL B-527 / VKM B-1787 / 2291 / W): hprK, HPr kinase/phosphorylase (Q97K32; by sequence model)
- Clostridium beijerinckii (strain ATCC 51743 / NCIMB 8052) (Clostridium acetobutylicum): hprK, HPr kinase/phosphorylase (A6LTA6; by sequence model)
- Clostridium botulinum (strain Alaska E43 / Type E3): hprK, HPr kinase/phosphorylase (B2UWW9; by sequence model)
- Clostridium botulinum (strain Eklund 17B / Type B): hprK, HPr kinase/phosphorylase (B2TP76; by sequence model)
- Clostridium kluyveri (strain ATCC 8527 / DSM 555 / NBRC 12016 / NCIMB 10680 / K1): hprK, HPr kinase/phosphorylase (A5N8A0; by sequence model)
- Clostridium kluyveri (strain NBRC 12016): hprK, HPr kinase/phosphorylase (B9E1Q9; by sequence model)
- Clostridium novyi (strain NT): hprK, HPr kinase/phosphorylase (A0PZD5; by sequence model)
- Clostridium perfringens (strain 13 / Type A): hprK, HPr kinase/phosphorylase (Q8XLN7; by sequence model)
- Clostridium perfringens (strain ATCC 13124 / DSM 756 / JCM 1290 / NCIMB 6125 / NCTC 8237 / Type A): hprK, HPr kinase/phosphorylase (Q0TRN3; by sequence model)
- Clostridium perfringens (strain SM101 / Type A): hprK, HPr kinase/phosphorylase (Q0SU11; by sequence model)
- Clostridium tetani (strain Massachusetts / E88): hprK, HPr kinase/phosphorylase (Q896J4; by sequence model)
- Cupriavidus metallidurans (strain ATCC 43123 / DSM 2839 / NBRC 102507 / CH34) (Ralstonia metallidurans): hprK, HPr kinase/phosphorylase (Q1LRP1; by sequence model)
- Cupriavidus necator (strain ATCC 17699 / DSM 428 / KCTC 22496 / NCIMB 10442 / H16 / Stanier 337) (Ralstonia eutropha): hprK, HPr kinase/phosphorylase (Q0KEN8; by sequence model)
- Cupriavidus pinatubonensis (strain JMP 134 / LMG 1197) (Cupriavidus necator (strain JMP 134)): hprK, HPr kinase/phosphorylase (Q476E9; by sequence model)
- Cupriavidus taiwanensis (strain DSM 17343 / BCRC 17206 / CCUG 44338 / CIP 107171 / LMG 19424 / R1) (Ralstonia taiwanensis (strain LMG 19424)): hprK, HPr kinase/phosphorylase (B2AGU8; by sequence model)
- Delftia acidovorans (strain DSM 14801 / SPH-1): hprK, HPr kinase/phosphorylase (A9BRT1; by sequence model)
- Enterococcus faecalis (strain ATCC 700802 / V583): hprK, HPr kinase/phosphorylase (O07664)
- Exiguobacterium artemiae (strain DSM 17290 / CCUG 55495 / CIP 109462 / JCM 13490 / 255-15) (Exiguobacterium sibiricum): hprK, HPr kinase/phosphorylase (B1YLF7; by sequence model)
- Exiguobacterium sp. (strain ATCC BAA-1283 / AT1b): hprK, HPr kinase/phosphorylase (C4L5J5; by sequence model)
- Fusobacterium nucleatum subsp. nucleatum (strain ATCC 25586 / DSM 15643 / BCRC 10681 / CIP 101130 / JCM 8532 / KCTC 2640 / LMG 13131 / VPI 4355): hprK, Putative HPr kinase/phosphorylase (Q8R5N8)
- Geobacillus kaustophilus (strain HTA426): hprK, HPr kinase/phosphorylase (Q5KVB9; by sequence model)
- Geobacillus sp. (strain WCH70): hprK, HPr kinase/phosphorylase (C5D7Q0; by sequence model)
- Geobacillus thermodenitrificans (strain NG80-2): hprK, HPr kinase/phosphorylase (A4ISS3; by sequence model)
- Geobacter sulfurreducens (strain ATCC 51573 / DSM 12127 / PCA): hprK, HPr kinase/phosphorylase (P61323; by sequence model)
- Halalkalibacterium halodurans (strain ATCC BAA-125 / DSM 18197 / FERM 7344 / JCM 9153 / C-125) (Bacillus halodurans): hprK, HPr kinase/phosphorylase (Q9K6Y4)
- Lachnoclostridium phytofermentans (strain ATCC 700394 / DSM 18823 / ISDg) (Clostridium phytofermentans): hprK, HPr kinase/phosphorylase (A9KSS1; by sequence model)
- Lacticaseibacillus casei (Lactobacillus casei): hprK, HPr kinase/phosphorylase (Q9RE09)
- Lacticaseibacillus casei (strain BL23) (Lactobacillus casei): hprK, HPr kinase/phosphorylase (B3WCP4; by sequence model)
- Lacticaseibacillus paracasei (strain ATCC 334 / BCRC 17002 / CCUG 31169 / CIP 107868 / KCTC 3260 / NRRL B-441) (Lactobacillus paracasei): hprK, HPr kinase/phosphorylase (Q03AM8; by sequence model)
- Lactiplantibacillus plantarum (strain ATCC BAA-793 / NCIMB 8826 / WCFS1) (Lactobacillus plantarum): hprK, HPr kinase/phosphorylase (Q88YK3; by sequence model)
- Lactobacillus acidophilus (strain ATCC 700396 / NCK56 / N2 / NCFM): hprK, HPr kinase/phosphorylase (Q5FL72; by sequence model)
- Lactobacillus delbrueckii subsp. bulgaricus (strain ATCC 11842 / DSM 20081 / BCRC 10696 / JCM 1002 / NBRC 13953 / NCIMB 11778 / NCTC 12712 / WDCM 00102 / Lb 14): hprK, HPr kinase/phosphorylase (Q93FD2; by sequence model)
- Lactobacillus gasseri (strain ATCC 33323 / DSM 20243 / BCRC 14619 / CIP 102991 / JCM 1131 / KCTC 3163 / NCIMB 11718 / NCTC 13722 / AM63): hprK, HPr kinase/phosphorylase (Q042D2; by sequence model)
- Lactobacillus helveticus (strain DPC 4571): hprK, HPr kinase/phosphorylase (A8YUC7; by sequence model)
- Lactobacillus johnsonii (strain CNCM I-12250 / La1 / NCC 533): hprK, HPr kinase/phosphorylase (P61324; by sequence model)
- Lactococcus lactis subsp. cremoris (strain MG1363): hprK, HPr kinase/phosphorylase (A2RIT6; by sequence model)
- Lactococcus lactis subsp. cremoris (strain SK11): hprK, HPr kinase/phosphorylase (Q031B7; by sequence model)
- Lactococcus lactis subsp. lactis (strain IL1403) (Streptococcus lactis): hprK, HPr kinase/phosphorylase (Q9CHV0; by sequence model)
- Latilactobacillus sakei subsp. sakei (strain 23K) (Lactobacillus sakei subsp. sakei): hprK, HPr kinase/phosphorylase (Q38YB1; by sequence model)
- Leptospira biflexa serovar Patoc (strain Patoc 1 / ATCC 23582 / Paris): hprK, HPr kinase/phosphorylase (B0SR57; by sequence model)
- Leptospira biflexa serovar Patoc (strain Patoc 1 / Ames): hprK, HPr kinase/phosphorylase (B0S8M8; by sequence model)
- Leptospira borgpetersenii serovar Hardjo-bovis (strain JB197): hprK, HPr kinase/phosphorylase (Q04SV2; by sequence model)
- Leptospira borgpetersenii serovar Hardjo-bovis (strain L550): hprK, HPr kinase/phosphorylase (Q050X6; by sequence model)
- Leptospira interrogans serogroup Icterohaemorrhagiae serovar Lai (strain 56601): hprK, HPr kinase/phosphorylase (Q8F3J9; by sequence model)
- Leptospira interrogans serogroup Icterohaemorrhagiae serovar copenhageni (strain Fiocruz L1-130): hprK, HPr kinase/phosphorylase (Q72S40; by sequence model)
- Leptothrix cholodnii (strain ATCC 51168 / LMG 8142 / SP-6) (Leptothrix discophora (strain SP-6)): hprK, HPr kinase/phosphorylase (B1XXX9; by sequence model)
- Levilactobacillus brevis (strain ATCC 367 / BCRC 12310 / CIP 105137 / JCM 1170 / LMG 11437 / NCIMB 947 / NCTC 947) (Lactobacillus brevis): hprK, HPr kinase/phosphorylase (Q93TM7; by sequence model)
- Limosilactobacillus reuteri (strain DSM 20016) (Lactobacillus reuteri): hprK, HPr kinase/phosphorylase (A5VIG4; by sequence model)
- Limosilactobacillus reuteri subsp. reuteri (strain JCM 1112) (Lactobacillus reuteri): hprK, HPr kinase/phosphorylase (B2G5Z2; by sequence model)
- Listeria innocua serovar 6a (strain ATCC BAA-680 / CLIP 11262): hprK, HPr kinase/phosphorylase (Q928B0; by sequence model)
- Listeria monocytogenes serotype 4a (strain HCC23): hprK, HPr kinase/phosphorylase (B8DBM8; by sequence model)
- Listeria monocytogenes serotype 4b (strain CLIP80459): hprK, HPr kinase/phosphorylase (C1KYQ0; by sequence model)
- Listeria monocytogenes serotype 4b (strain F2365): hprK, HPr kinase/phosphorylase (Q71WU4; by sequence model)
- Listeria monocytogenes serovar 1/2a (strain ATCC BAA-679 / EGD-e): hprK, HPr kinase/phosphorylase (Q8Y4G1; by sequence model)
- Listeria welshimeri serovar 6b (strain ATCC 35897 / DSM 20650 / CCUG 15529 / CIP 8149 / NCTC 11857 / SLCC 5334 / V8): hprK, HPr kinase/phosphorylase (A0ALG7; by sequence model)
- Macrococcoides caseolyticum (strain JCSC5402) (Macrococcus caseolyticus): hprK, HPr kinase/phosphorylase (B9EAF7; by sequence model)
- Malacoplasma penetrans (strain HF-2) (Mycoplasma penetrans): hprK, HPr kinase/phosphorylase (Q8EWA5; by sequence model)
- Methylibium petroleiphilum (strain ATCC BAA-1232 / LMG 22953 / PM1): hprK, HPr kinase/phosphorylase (A2SC97; by sequence model)
- Mycoplasma mycoides subsp. mycoides SC (strain CCUG 32753 / NCTC 10114 / PG1): hprK, HPr kinase/phosphorylase (P61325; by sequence model)
- Mycoplasmoides gallisepticum (strain R(low / passage 15 / clone 2)) (Mycoplasma gallisepticum): hprK, HPr kinase/phosphorylase (Q7NAE2; by sequence model)
- Mycoplasmoides genitalium (strain ATCC 33530 / DSM 19775 / NCTC 10195 / G37) (Mycoplasma genitalium): hprK, HPr kinase/phosphorylase (P47331)
- Mycoplasmoides pneumoniae (strain ATCC 29342 / M129 / Subtype 1) (Mycoplasma pneumoniae): hprK, HPr kinase/phosphorylase (P75548)
- Mycoplasmopsis pulmonis (strain UAB CTIP) (Mycoplasma pulmonis): hprK, HPr kinase/phosphorylase (Q98PL1)
- Neisseria gonorrhoeae (strain ATCC 700825 / FA 1090): hprK, HPr kinase/phosphorylase (Q5F9S6; by sequence model)
- Neisseria gonorrhoeae (strain NCCP11945): hprK, HPr kinase/phosphorylase (B4RK02; by sequence model)
- Neisseria meningitidis serogroup A / serotype 4A (strain DSM 15465 / Z2491): hprK, HPr kinase/phosphorylase (Q9JV91; by sequence model)
- Neisseria meningitidis serogroup B (strain ATCC BAA-335 / MC58): hprK, HPr kinase/phosphorylase (Q9K081; by sequence model)
- Neisseria meningitidis serogroup C (strain 053442): hprK, HPr kinase/phosphorylase (A9M392; by sequence model)
- Neisseria meningitidis serogroup C / serotype 2a (strain ATCC 700532 / DSM 15464 / FAM18): hprK, HPr kinase/phosphorylase (A1KSZ9; by sequence model)
- Nitrosomonas europaea (strain ATCC 19718 / CIP 103999 / KCTC 2705 / NBRC 14298): hprK, HPr kinase/phosphorylase (Q82Y30; by sequence model)
- Oceanobacillus iheyensis (strain DSM 14371 / CIP 107618 / JCM 11309 / KCTC 3954 / HTE831): hprK2, Putative HPr kinase/phosphorylase 2 (Q8EL04); hprK1, HPr kinase/phosphorylase 1 (Q8ENK1)
- Paraburkholderia phymatum (strain DSM 17167 / CIP 108236 / LMG 21445 / STM815) (Burkholderia phymatum): hprK, HPr kinase/phosphorylase (B2JCP7; by sequence model)
- Paraburkholderia phytofirmans (strain DSM 17436 / LMG 22146 / PsJN) (Burkholderia phytofirmans): hprK, HPr kinase/phosphorylase (B2SXH3; by sequence model)
- Paraburkholderia xenovorans (strain LB400): hprK, HPr kinase/phosphorylase (Q145W4; by sequence model)
- Paracidovorax citrulli (strain AAC00-1) (Acidovorax citrulli): hprK, HPr kinase/phosphorylase (A1TVV5; by sequence model)
- Pediococcus pentosaceus (strain ATCC 25745 / CCUG 21536 / LMG 10740 / 183-1w): hprK, HPr kinase/phosphorylase (Q03GY5; by sequence model)
- Pelodictyon phaeoclathratiforme (strain DSM 5477 / BU-1): hprK, HPr kinase/phosphorylase (B4SDZ4; by sequence model)
- Peptoclostridium acidaminophilum (Eubacterium acidaminophilum): hprK, HPr kinase/phosphorylase (Q93SG0; by sequence model)
- Polaromonas naphthalenivorans (strain CJ2): hprK, HPr kinase/phosphorylase (A1VTW0; by sequence model)
- Polaromonas sp. (strain JS666 / ATCC BAA-500): hprK, HPr kinase/phosphorylase (Q122P8; by sequence model)
- Prosthecochloris aestuarii (strain DSM 271 / SK 413): hprK, HPr kinase/phosphorylase (B4S5H8; by sequence model)
- Ralstonia nicotianae (strain ATCC BAA-1114 / GMI1000) (Ralstonia solanacearum): hprK, HPr kinase/phosphorylase (Q8Y2D1; by sequence model)
- Ralstonia pickettii (strain 12J): hprK, HPr kinase/phosphorylase (B2UES6; by sequence model)
- Shouchella clausii (strain KSM-K16) (Alkalihalobacillus clausii): hprK, HPr kinase/phosphorylase (Q5WDH1; by sequence model)
- Staphylococcus aureus (strain COL): hprK, HPr kinase/phosphorylase (Q5HHQ8; by sequence model)
- Staphylococcus aureus (strain JH1): hprK, HPr kinase/phosphorylase (A6TZN9; by sequence model)
- Staphylococcus aureus (strain JH9): hprK, HPr kinase/phosphorylase (A5IQW4; by sequence model)
- Staphylococcus aureus (strain MRSA252): hprK, HPr kinase/phosphorylase (Q6GIN1; by sequence model)
- Staphylococcus aureus (strain MSSA476): hprK, HPr kinase/phosphorylase (Q6GB70; by sequence model)
- Staphylococcus aureus (strain MW2): hprK, HPr kinase/phosphorylase (P60702; by sequence model)
- Staphylococcus aureus (strain Mu3 / ATCC 700698): hprK, HPr kinase/phosphorylase (A7WZQ8; by sequence model)
- Staphylococcus aureus (strain Mu50 / ATCC 700699): hprK, HPr kinase/phosphorylase (P60700; by sequence model)
- Staphylococcus aureus (strain N315): hprK, HPr kinase/phosphorylase (P60701; by sequence model)
- Staphylococcus aureus (strain NCTC 8325 / PS 47): hprK, HPr kinase/phosphorylase (Q2G045; by sequence model)
- Staphylococcus aureus (strain Newman): hprK, HPr kinase/phosphorylase (A6QF68; by sequence model)
- Staphylococcus aureus (strain USA300 / TCH1516): hprK, HPr kinase/phosphorylase (A8Z036; by sequence model)
- Staphylococcus aureus (strain USA300): hprK, HPr kinase/phosphorylase (Q2FIN3; by sequence model)
- Staphylococcus aureus (strain bovine RF122 / ET3-1): hprK, HPr kinase/phosphorylase (Q2YSG8; by sequence model)
- Staphylococcus carnosus (strain TM300): hprK, HPr kinase/phosphorylase (B9DJN0; by sequence model)
- Staphylococcus epidermidis (strain ATCC 12228 / FDA PCI 1200): hprK, HPr kinase/phosphorylase (Q8CTE7; by sequence model)
- Staphylococcus epidermidis (strain ATCC 35984 / DSM 28319 / BCRC 17069 / CCUG 31568 / BM 3577 / RP62A): hprK, HPr kinase/phosphorylase (Q5HQW8; by sequence model)
- Staphylococcus haemolyticus (strain JCSC1435): hprK, HPr kinase/phosphorylase (Q4L4I7; by sequence model)
- Staphylococcus saprophyticus subsp. saprophyticus (strain ATCC 15305 / DSM 20229 / NCIMB 8711 / NCTC 7292 / S-41): hprK, HPr kinase/phosphorylase (Q49VV8; by sequence model)
- Staphylococcus xylosus: hprK, HPr kinase/phosphorylase (Q9S1H5)
- Stenotrophomonas maltophilia (strain K279a): hprK, HPr kinase/phosphorylase (B2FRW1; by sequence model)
- Stenotrophomonas maltophilia (strain R551-3): hprK, HPr kinase/phosphorylase (B4SMH9; by sequence model)
- Streptococcus agalactiae serotype III (strain NEM316): hprK, HPr kinase/phosphorylase (Q8CX28; by sequence model)
- Streptococcus agalactiae serotype Ia (strain ATCC 27591 / A909 / CDC SS700): hprK, HPr kinase/phosphorylase (Q3K1W9; by sequence model)
- Streptococcus agalactiae serotype V (strain ATCC BAA-611 / 2603 V/R): hprK, HPr kinase/phosphorylase (Q8E0J5; by sequence model)
- Streptococcus equi subsp. equi (strain 4047): hprK, HPr kinase/phosphorylase (C0M7Z4; by sequence model)
- Streptococcus equi subsp. zooepidemicus (strain H70): hprK, HPr kinase/phosphorylase (C0MCZ8; by sequence model)
- Streptococcus equi subsp. zooepidemicus (strain MGCS10565): hprK, HPr kinase/phosphorylase (B4U3X7; by sequence model)
- Streptococcus equinus (Streptococcus bovis): hprK, HPr kinase/phosphorylase (Q9WXK7)
- Streptococcus gordonii (strain Challis / ATCC 35105 / BCRC 15272 / CH1 / DL1 / V288): hprK, HPr kinase/phosphorylase (A8AW75; by sequence model)
- Streptococcus mutans serotype c (strain ATCC 700610 / UA159): hprK, HPr kinase/phosphorylase (Q9ZA56)
- Streptococcus pneumoniae (strain 70585): hprK, HPr kinase/phosphorylase (C1C812; by sequence model)
- Streptococcus pneumoniae (strain ATCC 700669 / Spain 23F-1): hprK, HPr kinase/phosphorylase (B8ZKX2; by sequence model)
- Streptococcus pneumoniae (strain ATCC BAA-255 / R6): hprK, HPr kinase/phosphorylase (Q8DPA2; by sequence model)
- Streptococcus pneumoniae (strain Hungary19A-6): hprK, HPr kinase/phosphorylase (B1ICL3; by sequence model)
- Streptococcus pneumoniae (strain JJA): hprK, HPr kinase/phosphorylase (C1CF01; by sequence model)
- Streptococcus pneumoniae (strain P1031): hprK, HPr kinase/phosphorylase (C1CLC1; by sequence model)
- Streptococcus pneumoniae (strain Taiwan19F-14): hprK, HPr kinase/phosphorylase (C1CQU4; by sequence model)
- Streptococcus pneumoniae serotype 19F (strain G54): hprK, HPr kinase/phosphorylase (B5E5S1; by sequence model)
- Streptococcus pneumoniae serotype 2 (strain D39 / NCTC 7466): hprK, HPr kinase/phosphorylase (Q04JT7; by sequence model)
- Streptococcus pneumoniae serotype 4 (strain ATCC BAA-334 / TIGR4): hprK, HPr kinase/phosphorylase (Q97Q18; by sequence model)
- Streptococcus pyogenes serotype M1: hprK, HPr kinase/phosphorylase (P68898)
- Streptococcus pyogenes serotype M18 (strain MGAS8232): hprK, HPr kinase/phosphorylase (P68899)
- Streptococcus pyogenes serotype M3 (strain ATCC BAA-595 / MGAS315): hprK, HPr kinase/phosphorylase (P0DD52)
- Streptococcus pyogenes serotype M3 (strain SSI-1): hprK, HPr kinase/phosphorylase (P0DD53)
- Streptococcus pyogenes serotype M5 (strain Manfredo): hprK, HPr kinase/phosphorylase (A2RFS6; by sequence model)
- Streptococcus pyogenes serotype M6 (strain ATCC BAA-946 / MGAS10394): hprK, HPr kinase/phosphorylase (Q5XD71)
- Streptococcus salivarius: hprK, HPr kinase/phosphorylase (Q9ZA98)
- Streptococcus sanguinis (strain SK36): hprK, HPr kinase/phosphorylase (A3CP33; by sequence model)
- Streptococcus thermophilus (strain ATCC BAA-250 / LMG 18311): hprK, HPr kinase/phosphorylase (Q5M533; by sequence model)
- Streptococcus thermophilus (strain ATCC BAA-491 / LMD-9): hprK, HPr kinase/phosphorylase (Q03LE7; by sequence model)
- Streptococcus thermophilus (strain CNRZ 1066): hprK, HPr kinase/phosphorylase (Q5M0J7; by sequence model)
- Streptococcus uberis (strain ATCC BAA-854 / 0140J): hprK, HPr kinase/phosphorylase (B9DRJ3; by sequence model)
- Thermoanaerobacter pseudethanolicus (strain ATCC 33223 / 39E) (Clostridium thermohydrosulfuricum): hprK, HPr kinase/phosphorylase (B0K793; by sequence model)
- Thermoanaerobacter sp. (strain X514): hprK, HPr kinase/phosphorylase (B0K682; by sequence model)
- Treponema pallidum (strain DSM 117211 / Nichols): hprK, HPr kinase/phosphorylase (O83600)
- Treponema pallidum subsp. pallidum (strain SS14): hprK, HPr kinase/phosphorylase (B2S3I2; by sequence model)
- Ureaplasma parvum serovar 3 (strain ATCC 700970): hprK, HPr kinase/phosphorylase (Q9PR69)
- Variovorax paradoxus (strain S110): hprK, HPr kinase/phosphorylase (C5CJ68; by sequence model)
- Verminephrobacter eiseniae (strain EF01-2): hprK, HPr kinase/phosphorylase (A1WFH8; by sequence model)
- Xanthomonas campestris pv. campestris (strain 8004): hprK, HPr kinase/phosphorylase (Q4UX46; by sequence model)
- Xanthomonas campestris pv. campestris (strain ATCC 33913 / DSM 3586 / NCPPB 528 / LMG 568 / P 25): hprK, HPr kinase/phosphorylase (Q8P709; by sequence model)
- Xanthomonas campestris pv. campestris (strain B100): hprK, HPr kinase/phosphorylase (B0RQH0; by sequence model)
- Xanthomonas citri pv. citri (strain 306): hprK, HPr kinase/phosphorylase (Q8PIC3; by sequence model)
- Xanthomonas euvesicatoria pv. vesicatoria (strain 85-10) (Xanthomonas campestris pv. vesicatoria): hprK, HPr kinase/phosphorylase (Q3BQW1; by sequence model)
- Xanthomonas oryzae pv. oryzae (strain KACC10331 / KXO85): hprK, HPr kinase/phosphorylase (Q5H3D6; by sequence model)
- Xanthomonas oryzae pv. oryzae (strain MAFF 311018): hprK, HPr kinase/phosphorylase (Q2P692; by sequence model)
- Xanthomonas oryzae pv. oryzae (strain PXO99A): hprK, HPr kinase/phosphorylase (B2SJZ7; by sequence model)
- Xylella fastidiosa (strain 9a5c): hprK, HPr kinase/phosphorylase (Q9PDH3; by sequence model)
- Xylella fastidiosa (strain M12): hprK, HPr kinase/phosphorylase (B0U6M9; by sequence model)
- Xylella fastidiosa (strain M23): hprK, HPr kinase/phosphorylase (B2I9L5; by sequence model)
- Xylella fastidiosa (strain Temecula1 / ATCC 700964): hprK, HPr kinase/phosphorylase (Q87DP7; by sequence model)

Literature: PMID:12411438, PMID:9987110, PMID:12359875, PMID:12589763
